# heme
Type: small molecule
Organism: Homo sapiens
Identifier: CHEBI:30413

Curated causal relations that act on it:
- SLC46A1 (Proton-coupled folate transporter) up-regulates the quantity of heme (small molecule) by relocalization.
  Evidence (PMID 32621820; Homo sapiens, hepatocyte): SLC46A1 contributes to hepatic iron metabolism by importing heme in hepatocytes.
- STC2/HMOX1 (complex: STC2, HMOX1) destabilizes heme (small molecule).
  Evidence (PMID 22503972): Stanniocalcin 2, forms a complex with heme oxygenase 1, binds hemin and is a heat shock protein. Taken together, our findings point to three novel functions of STC2, and suggest that STC2 interacts with HO1 to form a eukaryotic 'stressosome' involved in the degradation of heme.
- HMOX1 (Heme oxygenase 1) down-regulates the quantity of heme (small molecule) by chemical modification.
  Evidence (PMID 16115609; Homo sapiens): The microsomal heme oxygenase system consists of heme oxygenase (HO) and NADPH-cytochrome P450 reductase, and plays a key role in the physiological catabolism of heme which yields biliverdin, carbon monoxide, and iron as the final products. Heme degradation proceeds essentially as a series of autocatalytic oxidation reactions involving heme bound to HO
  Evidence (PMID 10490932; Homo sapiens; Regulation): Heme oxygenase (HO), by catabolizing heme to bile pigments, down-regulates cellular hemoprotein, hemoglobin, and heme
- HMOX2 (Heme oxygenase 2) down-regulates the quantity of heme (small molecule) by chemical modification.
  Evidence (PMID 10490932; Homo sapiens; Regulation): Heme oxygenase (HO), by catabolizing heme to bile pigments, down-regulates cellular hemoprotein, hemoglobin, and heme